Tyrosine-protein kinase Lyn (LYN, UniProt P07948)

Organism: Homo sapiens
EC: 2.7.10.2

Reactions it takes part in
High affinity immunoglobulin epsilon receptor + Tyrosine-protein kinase Lyn => Tyrosine-protein kinase BTK + Tyrosine-protein kinase Fyn

Regulation
[B-cell antigen receptor complex-associated protein:B-cell receptor:Phosphate] activates (+) Tyrosine-protein kinase Lyn
Tyrosine-protein kinase Lyn activates (+) Tyrosine-protein kinase SYK
Tyrosine-protein kinase Lyn activates (+) Tyrosine-protein kinase Lyn with Phosphate
Tyrosine-protein kinase Lyn activates (+) Tyrosine-protein kinase SYK with Phosphate
Tyrosine-protein kinase Lyn activates (+) B-cell linker protein with Phosphate